smyhc1l (ZFIN:ZDB-GENE-060420-2)
Organism: Danio rerio
Type: Gene Ontology causal activity model

Annotated activities:
- smyhc1l acts causally upstream of or within response to activity [PMID 16966387]